EC 1.14.19.47: acyl-lipid (9-3)-desaturase (BRENDA)
Synonyms: acyl-lipid 6-desaturase, AL1, D6D, D6Des, DELTA 6-desaturase, DELTA-6-desaturase, DELTA6 desaturase, DELTA6-desaturase, DELTA6-fatty acid desaturase, DES6
MetaCyc pathways: arachidonate biosynthesis I (6-desaturase, lower eukaryotes); dicranin biosynthesis; icosapentaenoate biosynthesis I (lower eukaryotes)

Chen, Q.; Nimal, J.; Li, W.; Liu, X.; Cao, W. Delta-6 desaturase from borage converts linoleic acid to gamma-linolenic acid in HEK293 cells (2011), Biochem. Biophys. Res. Commun., 410, 484-488.
Organisms: Borago officinalis
Natural substrates and products: linoleoyl-[glycerolipid] + ferrocytochrome b5 + O2 + H+ -> gamma-linolenoyl-[glycerolipid] + ferricytochrome b5 + H2O
Cofactors: cytochrome b5
Cloning: expressed in HEK-293 cells
Names used: DELTA6-desaturase

Laoteng, K.; Mannontarat, R.; Tanticharoen, M.; Cheevadhanarak, S. DELTA6-Desaturase of Mucor rouxii with high similarity to plant DELTA6-desaturase and its heterologous expression in Saccharomyces cerevisiae (2000), Biochem. Biophys. Res. Commun., 279, 17-22.
Organisms: Amylomyces rouxii, Amylomyces rouxii ATCC 24905
Protein: Q9HDG8 [Amylomyces rouxii, Amylomyces rouxii ATCC 24905]
Natural substrates and products: linoleoyl-[glycerolipid] + ferrocytochrome b5 + O2 + H+ -> gamma-linolenoyl-[glycerolipid] + ferricytochrome b5 + H2O [Amylomyces rouxii, Amylomyces rouxii ATCC 24905]
Cofactors: cytochrome b5 [Amylomyces rouxii]
Subunits: x * 60625, calculated from amino acid sequence [Amylomyces rouxii]
Molecular weight: 60625 Da (x * 60625, calculated from amino acid sequence) [Amylomyces rouxii]
Cloning: expressed in Saccharomyces cerevisiae DBY746 cells [Amylomyces rouxii]
Names used: DELTA6 desaturase [Amylomyces rouxii]

Marzo, I.; Alava, M.A.; Pineiro, A.; Naval, J. Biosynthesis of docosahexaenoic acid in human cells: Evidence that two different DELTA 6-desaturase activities may exist (1996), Biochim. Biophys. Acta, 1301, 263-272.
Organisms: Homo sapiens
Natural substrates and products: alpha-linolenoyl-[glycerolipid] + ferrocytochrome b5 + O2 + H+ -> stearidonoyl-[glycerolipid] + ferricytochrome b5 + H2O; linoleoyl-[glycerolipid] + ferrocytochrome b5 + O2 + H+ -> gamma-linolenoyl-[glycerolipid] + ferricytochrome b5 + H2O
Cofactors: cytochrome b5
Inhibitors (-): trans-9,12-linoleic acid (potent inhibitor)
Expression: up-regulated (neuronal differentiation of Y-79 cells causes a great increase in enzyme activity)
Source tissue: JURKAT cell; retinoblastoma cell; Y-79 cell
Names used: DELTA 6-desaturase

Sakuradani, E.; Kobayashi, M.; Shimizu, S. DELTA6-fatty acid desaturase from an arachidonic acid-producing Mortierella fungus. Gene cloning and its heterologous expression in a fungus, Aspergillus (1999), Gene, 238, 445-453.
Organisms: Mortierella alpina, Mortierella alpina 1S-4
Protein: Q9UVY3 [Mortierella alpina, Mortierella alpina 1S-4]
Natural substrates and products: alpha-linolenoyl-[glycerolipid] + ferrocytochrome b5 + O2 + H+ -> stearidonoyl-[glycerolipid] + ferricytochrome b5 + H2O [Mortierella alpina, Mortierella alpina 1S-4]; linoleoyl-[glycerolipid] + ferrocytochrome b5 + O2 + H+ -> gamma-linolenoyl-[glycerolipid] + ferricytochrome b5 + H2O [Mortierella alpina, Mortierella alpina 1S-4]
Cofactors: cytochrome b5 [Mortierella alpina]
Subunits: x * 51815, calculated from amino acid sequence [Mortierella alpina]
Molecular weight: 51815 Da (x * 51815, calculated from amino acid sequence) [Mortierella alpina]
Cloning: expressed in Aspergillus oryzae [Mortierella alpina]
Names used: DELTA6-desaturase [Mortierella alpina]; DELTA6-fatty acid desaturase [Mortierella alpina]

Biagi, P.L.; Bordoni, A.; Hrelia, S.; Celadon, M.; Turchetto, E. The effect of dietary polyenylphosphatidylcholine on microsomal delta-6-desaturase activity, fatty acid composition, and microviscosity in rat liver under oxidative stress (1993), J. Nutr. Biochem., 4, 690-694.
Organisms: Rattus norvegicus
Natural substrates and products: alpha-linolenoyl-[glycerolipid] + ferrocytochrome b5 + O2 + H+ -> stearidonoyl-[glycerolipid] + ferricytochrome b5 + H2O; linoleoyl-[glycerolipid] + ferrocytochrome b5 + O2 + H+ -> gamma-linolenoyl-[glycerolipid] + ferricytochrome b5 + H2O
Cofactors: cytochrome b5
Expression: up-regulated (after adriamycin treatment, enzyme activity increases in polyenylphosphatidylcholine-fed and trilinolein-fed rats)
Localisation: microsome
Source tissue: liver
Names used: D6D; DELTA-6-desaturase

Huang, Y.S.; Chaudhary, S.; Thurmond, J.M.; Bobik, E.G.; Yuan, L.; Chan, G.M.; Kirchner, S.J.; Mukerji, P.; Knutzon, D.S. Cloning of DELAT12- and DELTA6-desaturases from Mortierella alpina and recombinant production of gamma-linolenic acid in Saccharomyces cerevisiae (1999), Lipids, 34, 649-659.
Organisms: Mortierella alpina
Protein: Q9UVV3
Natural substrates and products: alpha-linolenoyl-[glycerolipid] + ferrocytochrome b5 + O2 + H+ -> stearidonoyl-[glycerolipid] + ferricytochrome b5 + H2O; linoleoyl-[glycerolipid] + ferrocytochrome b5 + O2 + H+ -> gamma-linolenoyl-[glycerolipid] + ferricytochrome b5 + H2O
Cofactors: cytochrome b5
Cloning: expressed in Saccharomyces cerevisiae
Names used: DELTA6-desaturase; DES6

Cook, D.; Grierson, D.; Jones, C.; Wallace, A.; West, G.; Tucker, G. Modification of fatty acid composition in tomato (Lycopersicon esculentum) by expression of a borage DELTA6-desaturase (2002), Mol. Biotechnol., 21, 123-128.
Organisms: Borago officinalis
Protein: O04353
Natural substrates and products: alpha-linolenoyl-[glycerolipid] + ferrocytochrome b5 + O2 + H+ -> stearidonoyl-[glycerolipid] + ferricytochrome b5 + H2O; linoleoyl-[glycerolipid] + ferrocytochrome b5 + O2 + H+ -> gamma-linolenoyl-[glycerolipid] + ferricytochrome b5 + H2O
Cofactors: cytochrome b5
Cloning: expressed in Solanum lycopersicum
Names used: DELTA6-desaturase; DES6

Reddy, A.S.; Nuccio, M.L.; Gross, L.M.; Thomas, T.L. Isolation of a DELTA6-desaturase gene from the cyanobacterium Synechocystis sp. strain PCC 6803 by gain-of-function expression in Anabaena sp.strain PCC 7120 (1993), Plant Mol. Biol., 22, 293-300.
Organisms: Synechocystis sp.
Natural substrates and products: alpha-linolenoyl-[glycerolipid] + ferrocytochrome b5 + O2 + H+ -> stearidonoyl-[glycerolipid] + ferricytochrome b5 + H2O; linoleoyl-[glycerolipid] + ferrocytochrome b5 + O2 + H+ -> gamma-linolenoyl-[glycerolipid] + ferricytochrome b5 + H2O
Cofactors: cytochrome b5
Cloning: expressed in Anabaena sp.
Names used: DELTA6-desaturase

Kajikawa, M.; Yamato, K.T.; Kohzu, Y.; Nojiri, M.; Sakuradani, E.; Shimizu, S.; Sakai, Y.; Fukuzawa, H.; Ohyama, K. Isolation and characterization of DELTA6-desaturase, an ELO-like enzyme and DELTA5-desaturase from the liverwort Marchantia polymorpha and production of arachidonic and eicosapentaenoic acids in the methylotrophic yeast Pichia pastoris (2004), Plant Mol. Biol., 54, 335-352.
Organisms: Marchantia polymorpha
Natural substrates and products: alpha-linolenoyl-[glycerolipid] + ferrocytochrome b5 + O2 + H+ -> stearidonoyl-[glycerolipid] + ferricytochrome b5 + H2O; linoleoyl-[glycerolipid] + ferrocytochrome b5 + O2 + H+ -> gamma-linolenoyl-[glycerolipid] + ferricytochrome b5 + H2O
Substrates and products: DELTA6-desaturation appears to occur both in glycerolipids and the acyl-CoA pool
Cofactors: cytochrome b5
Cloning: expressed in Pichia pastoris
Names used: DELTA6-desaturase; DES6

Sayanova, O.; Shewry, P.R.; Napier, J.A. Histidine-41 of the cytochrome b5 domain of the borage delta6 fatty acid desaturase is essential for enzyme activity (1999), Plant Physiol., 121, 641-646.
Organisms: Borago officinalis
Protein: O04353
Natural substrates and products: alpha-linolenoyl-[glycerolipid] + ferrocytochrome b5 + O2 + H+ -> stearidonoyl-[glycerolipid] + ferricytochrome b5 + H2O; linoleoyl-[glycerolipid] + ferrocytochrome b5 + O2 + H+ -> gamma-linolenoyl-[glycerolipid] + ferricytochrome b5 + H2O
Cofactors: cytochrome b5
Cloning: expressed in Arabidopsis thaliana
Names used: DELTA6-fatty acid desaturase

Zhou, X.-R.; Robert S.; Singh, S.; Green, A. Heterologous production of GLA and SDA by expression of an Echium plantagineum DELTA6-desaturase gene (2007), Plant Sci., 172, 421-422.
Organisms: Echium plantagineum
Protein: D6Des (Q2M488)
Natural substrates and products: alpha-linolenoyl-[glycerolipid] + ferrocytochrome b5 + O2 + H+ -> stearidonoyl-[glycerolipid] + ferricytochrome b5 + H2O; linoleoyl-[glycerolipid] + ferrocytochrome b5 + O2 + H+ -> gamma-linolenoyl-[glycerolipid] + ferricytochrome b5 + H2O (preferred substrate)
Cofactors: cytochrome b5
Variants: D169V/T275A (the mutant has little effect on the D6-desaturation activity of the enzyme); L14P (the mutant shows dramatically reduced activity compared to the wild type enzyme); L224S (the mutant shows dramatically reduced activity compared to the wild type enzyme); L371F (the mutant shows dramatically reduced activity compared to the wild type enzyme); S205N (the mutant has little effect on the D6-desaturation activity of the enzyme); S301P (the mutant shows dramatically reduced activity compared to the wild type enzyme); S391P (the mutant shows dramatically reduced activity compared to the wild type enzyme); V137A (the mutant shows dramatically reduced activity compared to the wild type enzyme)
Cloning: expressed in Nicotiana tabacum leaf and Arabidopsis thaliana seed
Names used: D6Des; DELTA6-desaturase

Whitney, H.M.; Michaelson, L.V.; Sayanova, O.; Pickett, J.A.; Napier, J.A. Functional characterisation of two cytochrome b5-fusion desaturases from Anemone leveillei: the unexpected identification of a fatty acid DELTA6-desaturase (2003), Planta, 217, 983-992.
Organisms: Anemone leveillei
Protein: Q71BG5
Natural substrates and products: alpha-linolenoyl-[glycerolipid] + ferrocytochrome b5 + O2 + H+ -> stearidonoyl-[glycerolipid] + ferricytochrome b5 + H2O; linoleoyl-[glycerolipid] + ferrocytochrome b5 + O2 + H+ -> gamma-linolenoyl-[glycerolipid] + ferricytochrome b5 + H2O
Cofactors: cytochrome b5
Cloning: expressed in Saccharomyces cerevisiae strain W303-1A and Arabidopsis thaliana
Names used: AL1; DELTA6-desaturase

Jeennor, S.; Cheawchanlertfa, P.; Suttiwattanakul, S.; Panchanawaporn, S.; Chutrakul, C.; Laoteng, K. The codon-optimized {increment}6-desaturase gene of Pythium sp. as an empowering tool for engineering n3/n6 polyunsaturated fatty acid biosynthesis (2015), BMC Biotechnol., 15, 82 .
Organisms: Pythium sp., Pythium sp. BCC53698
Protein: A0A0F6TLZ2 [Pythium sp., Pythium sp. BCC53698]
Function: metabolism (the enzyme catalyzes the DELTA6-desaturation of the fatty acyl substrates having DELTA9-double bond) [Pythium sp.]
Cloning: heterologous expression of native and codon-optimized PyDes6 cDNAs in Saccharomyces cerevisiae [Pythium sp.]
Application: food industry (product yields are markedly enhanced by codon optimization of the Pythium gene. The redundancy in substrate utilization of the enzyme the codon-optimized gene can be exploited as potential genetic tool for production of nutritionally important polyunsaturated fatty acids by reconstituting fatty acid profile in biological systems of commercial interest through n-3 or n-6 pathway) [Pythium sp.]; nutrition (product yields are markedly enhanced by codon optimization of the Pythium gene. The redundancy in substrate utilization of the enzyme the codon-optimized gene can be exploited as potential genetic tool for production of nutritionally important polyunsaturated fatty acids by reconstituting fatty acid profile in biological systems of commercial interest through n-3 or n-6 pathway) [Pythium sp.]
Names used: DELTA6-desaturase [Pythium sp.]; PyDes6 [Pythium sp.]

Nayak, M.; Saha, A.; Pradhan, A.; Samanta, M.; Giri, S.S. Dietary fish oil replacement by linseed oil Effect on growth, nutrient utilization, tissue fatty acid composition and desaturase gene expression in silver barb (Puntius gonionotus) fingerlings (2017), Comp. Biochem. Physiol. B, 205, 1-12 .
Organisms: Barbonymus gonionotus
Protein: Fadsd6 (T1RQF8)
Expression: up-regulated (replacement of fish oil with linseed oil increases the expression of DELTA6 fad mRNA in liver, muscle and intestine but no significant difference is found in the brain)
Source tissue: brain (DELTA6fad is constitutively expressed); eye (DELTA6fad is constitutively expressed); gill (DELTA6fad is constitutively expressed); intestine (DELTA6fad is constitutively expressed); kidney (DELTA6fad is constitutively expressed); liver (DELTA6fad is constitutively expressed); muscle (DELTA6fad is constitutively expressed); skin (DELTA6fad is constitutively expressed)
Names used: DELTA6 desaturase; DELTA6fad; fadsd6; fatty acyl DELTA6 desaturase

Wang, Y.D.; Peng, K.C.; Wu, J.L.; Chen, J.Y. Transgenic expression of salmon DELTA-5 and DELTA-6 desaturase in zebrafish muscle inhibits the growth of Vibrio alginolyticus and affects fish immunomodulatory activity (2014), Fish Shellfish Immunol., 39, 223-230 .
Organisms: Salmo salar
Protein: Q6SES0
Function: physiological function (investigation of the effects of these proteins on antibacterial and immunomodulatory activity in transgenic zebrafish infected with Vibrio alginolyticus. Overexpression of DELTA-5 and DELTA-6 desaturase enhances antibacterial activity at 4 and 12 h after injection of bacteria into muscle, as compared to controls. Expression of immune-related genes (IL-1b, IL-22, and TNF-a) is observed to be altered in transgenic fish after 4 h of bacterial infection, resulting in a significant decrease in the inflammatory response, as compared to control fish. Muscle-specific expression of transgenic desaturases in zebrafish not only enhance polyunsaturated fatty acid production, but also enhances antibacterial and anti-inflammatory activity)
Cloning: investigation of the effects of these proteins on antibacterial and immunomodulatory activity in transgenic zebrafish infected with Vibrio alginolyticus. Overexpression of DELTA-5 and DELTA-6 desaturase enhances antibacterial activity at 4 and 12 h after injection of bacteria into muscle, as compared to controls. Expression of immune-related genes (IL-1b, IL-22, and TNF-a) is observed to be altered in transgenic fish after 4 h of bacterial infection, resulting in a significant decrease in the inflammatory response, as compared to control fish. Muscle-specific expression of transgenic desaturases in zebrafish not only enhance polyunsaturated fatty acid production, but also enhances antibacterial and anti-inflammatory activity
Application: agriculture (DELTA-5 and DELTA-6 desaturase are candidate genes for use in aquaculture, to enhance both disease resistance and fish oil production)
Names used: D-6 desaturase; DELTA-6 desaturase

Xu, H.; Dong, X.; Ai, Q.; Mai, K.; Xu, W.; Zhang, Y.; Zuo, R. Regulation of tissue LC-PUFA contents, DELTA6 fatty acyl desaturase (FADS2) gene expression and the methylation of the putative FADS2 gene promoter by different dietary fatty acid profiles in Japanese seabass (Lateolabrax japonicus) (2014), PLoS ONE, 9, e87726 .
Organisms: Lateolabrax japonicus
Protein: T1QEU2
Expression: down-regulated (the FADS2 gene expression regulated by dietary fatty acids is significantly negatively correlated with the methylation rate of putative FADS2 gene promoter); up-regulated (liver gene expression of FADS2 is up-regulated in groups enriched in C16:0, C18:0 and C18:1n-9 respectively but not in the group enriched in C18:3n-3 compared to groups with high n-3 LC-PUFA contents)
Source tissue: liver (FADS2 transcript levels in liver of fish fed N-3 long-chain-polyunsaturated fatty acids and fish oil are significantly lower than those in fish fed other diets except alpha-linolenic acid)
Subunits: x * 51842, calculated from sequence
pI: 8.86 (calculated from sequence)
Names used: FADS2

Xie, D.; Chen, F.; Lin, S.; Wang, S.; You, C.; Monroig, O.; Tocher, D.R.; Li, Y. Cloning, functional characterization and nutritional regulation of DELTA6 fatty acyl desaturase in the herbivorous euryhaline teleost Scatophagus argus (2014), PLoS ONE, 9, e90200 .
Organisms: Scatophagus argus
Protein: V9PQI1
Substrates and products: the protein product of the cDNA efficiently converts fatty acids 18:3n-3 and 18:2n-6 to 18:4n-3 and 18:3n-6, respectively, indicating DELTA6 desaturation activity
Expression: up-regulated (expression of DELTA6fad is significantly affected by dietary lipid and, especially, fatty acid composition, with highest expression of mRNA in liver of fish fed a diet with a ratio of 18:3n-3/18:2n-6 of 1.72:1)
Source tissue: adipose tissue (highest DELTA6fad mRNA expression is detected in liver followed by brain, with lower expression in other tissues including intestine, eye, muscle, adipose, heart kidney and gill, and lowest expression in stomach and spleen); brain (highest DELTA6fad mRNA expression is detected in liver followed by brain, with lower expression in other tissues including intestine, eye, muscle, adipose, heart kidney and gill, and lowest expression in stomach and spleen); eye (highest DELTA6fad mRNA expression is detected in liver followed by brain, with lower expression in other tissues including intestine, eye, muscle, adipose, heart kidney and gill, and lowest expression in stomach and spleen); gill (highest DELTA6fad mRNA expression is detected in liver followed by brain, with lower expression in other tissues including intestine, eye, muscle, adipose, heart kidney and gill, and lowest expression in stomach and spleen); heart (highest DELTA6fad mRNA expression is detected in liver followed by brain, with lower expression in other tissues including intestine, eye, muscle, adipose, heart kidney and gill, and lowest expression in stomach and spleen); intestine (highest DELTA6fad mRNA expression is detected in liver followed by brain, with lower expression in other tissues including intestine, eye, muscle, adipose, heart kidney and gill, and lowest expression in stomach and spleen); kidney (highest DELTA6fad mRNA expression is detected in liver followed by brain, with lower expression in other tissues including intestine, eye, muscle, adipose, heart kidney and gill, and lowest expression in stomach and spleen); liver (highest DELTA6fad mRNA expression is detected in liver followed by brain, with lower expression in other tissues including intestine, eye, muscle, adipose, heart kidney and gill, and lowest expression in stomach and spleen); muscle (highest DELTA6fad mRNA expression is detected in liver followed by brain, with lower expression in other tissues including intestine, eye, muscle, adipose, heart kidney and gill, and lowest expression in stomach and spleen); spleen (highest DELTA6fad mRNA expression is detected in liver followed by brain, with lower expression in other tissues including intestine, eye, muscle, adipose, heart kidney and gill, and lowest expression in stomach and spleen); stomach (highest DELTA6fad mRNA expression is detected in liver followed by brain, with lower expression in other tissues including intestine, eye, muscle, adipose, heart kidney and gill, and lowest expression in stomach and spleen)
Cloning: heterologous expression in yeast